MNXR132568: trypanothione synthase

Reaction: pool (MNXM162314) = ADP (MNXM40333)
Not balanced or not checked.
Compounds:
- pool (MNXM162314; sabiorkM:26534)
- ADP (MNXM40333; chebi:456216), C10H12N5O10P2, charge -3, SMILES NC1=NC=NC2=C1N=CN2[C@@H]1O[C@H](COP(=O)([O-])OP(=O)([O-])[O-])[C@@H](O)[C@H]1O
EC numbers: 6.3.1.9 (trypanothione synthase)

The same reaction in each source database:
- SABIO-RK 14040: ADP = pool
